A compound

[Properties]
Formula: C24H32O9
Exact mass: 464.2046
Mol weight: 464.50

The compound described above: Renillafoulin A
KEGG compound C16859

[Cross-references]
CAS: 104715-93-7
PubChem: 96023380
KNApSAcK: C00043734
NIKKAJI: J2.136.028G J636.858A
